Organism: Bifidobacteriaceae
Source: RegPrecise 3
Regulator type: Transcription factor
Genomes: Bifidobacterium longum NCC2705 (19 genes); Bifidobacterium adolescentis ATCC 15703 (14 genes); Bifidobacterium longum subsp. infantis ATCC 15697 (16 genes); Bifidobacterium bifidum NCIMB 41171 (13 genes); Bifidobacterium dentium Bd1 (12 genes); Bifidobacterium animalis subsp. lactis AD011 (5 genes); Bifidobacterium breve DSM 20213 (15 genes); Bifidobacterium angulatum DSM 20098 (8 genes); Gardnerella vaginalis 409-05 (3 genes); Bifidobacterium gallicum DSM 20093 (5 genes)
Most common sites: CAGTGTGAGCGCTAACGCAA, CAATGTGAGCGCTCACAACA, CATTGTGAGCGCTCACATCT, CTATGAGAGCGCTCACAACC, AATAGTGAGCGTTAACAGTG, AACAGTGAGCGCTAACATTC

Regulated gene orthologs, most conserved first:
- pyk (Pyruvate kinase (EC 2.7.1.40)): 10 of 10 genomes (BL0988, BAD_0678, Blon_1745, BbifN4_010100003349, BDP_0904, BLA_1494, BIFBRE_01051, BIFANG_01141, HMPREF0424_0607, BIFGAL_00353)
- eno (Enolase (EC 4.2.1.11)): 9 of 10 genomes (BL1022, BAD_0645, Blon_1836, BbifN4_010100003174, BDP_0870, BLA_1030, BIFBRE_01016, HMPREF0424_0662, BIFGAL_01223)
- galM (Aldose 1-epimerase (EC 5.1.3.3)): 7 of 10 genomes (BL1359, BAD_1082, Blon_0896, BbifN4_010100002474, BDP_1518, BIFBRE_01694, BIFANG_01641)
- tkt (Transketolase (EC 2.2.1.1)): 7 of 10 genomes (BL0716, BAD_0829, Blon_1096, BbifN4_010100004774, BDP_1145, BIFBRE_01332, BIFANG_01436)
- ldh (L-lactate dehydrogenase (EC 1.1.1.27)): 7 of 10 genomes (BL1308, BAD_1117, Blon_0840, BbifN4_010100002254, BDP_1558, BIFBRE_01807, BIFANG_00987)
- gap (NAD-dependent glyceraldehyde-3-phosphate dehydrogenase (EC 1.2.1.12)): 7 of 10 genomes (BL1363, BAD_1079, Blon_0900, BbifN4_010100002494, BDP_1514, BIFBRE_01690, HMPREF0424_0471)
- araD (L-ribulose-5-phosphate 4-epimerase (EC 5.1.3.4)): 7 of 10 genomes (BL0273, BAD_1411, BbifN4_010100001352, BDP_1923, BLA_0057, BIFANG_00186, BIFGAL_00650)
- araQ (Transcriptional regulator of central carbohydrate metabolism, LacI family): 6 of 10 genomes (BL0275, BAD_1413, Blon_0423, BbifN4_010100001372, BDP_1926, BIFBRE_02212)
- tal (Transaldolase (EC 2.2.1.2)): 6 of 10 genomes (BL0715, BAD_0830, Blon_1095, BbifN4_010100004779, BDP_1144, BIFBRE_01331)
- araB (Ribulokinase (EC 2.7.1.16)): 6 of 10 genomes (BL0274, BAD_1412, BDP_1924, BLA_0056, BIFANG_00187, BIFGAL_00651)
- araA (L-arabinose isomerase (EC 5.3.1.4)): 6 of 10 genomes (BL0272, BAD_1410, BDP_1922, BLA_0058, BIFANG_00185, BIFGAL_00649)
- malE (Maltose/maltodextrin ABC transporter, substrate binding protein): 3 of 10 genomes (BL0141, Blon_2444, BIFBRE_00012)
- glgB (1,4-alpha-glucan (glycogen) branching enzyme, GH-13-type (EC 2.4.1.18)): 3 of 10 genomes (BL0999, Blon_1761, BIFBRE_01039)
- malQ1 (4-alpha-glucanotransferase (amylomaltase) (EC 2.4.1.25)): 2 of 10 genomes (BL1570, Blon_2246)
- maa (Maltose O-acetyltransferase (EC 2.3.1.79)): 2 of 10 genomes (BAD_0431, BDP_0569)
- PF07944 (Putative glycosyl hydrolase of unknown function (DUF1680)): 1 of 10 genomes (BAD_1529)
- aga (Alpha-galactosidase (EC 3.2.1.22)): 1 of 10 genomes (BAD_1528)
- gatC (putative PTS system, galactitol-specific IIC component): 1 of 10 genomes (BbifN4_010100001337)
- lyxK (L-xylulose kinase (EC 2.7.1.-)): 1 of 10 genomes (BbifN4_010100001342)
- sgaU (L-xylulose 5-phosphate 3-epimerase (EC 5.1.3.-)): 1 of 10 genomes (BbifN4_010100001347)
- sgaR (Putative transcriptional regulator of L-ascorbate utilization, SorC family): 1 of 10 genomes (BbifN4_010100001332)
- araE (L-arabinose-proton symporter): 1 of 10 genomes (BIFANG_00188)

Regulog: AraQ - Bifidobacteriaceae
Biological process: Central carbohydrate metabolism; Arabinose utilization; Arabinose oligosaccharide utilization
Regulator family: LacI
